MNXR200079: reaction in the MetaNetX namespace

Reaction: delta(17)-6-keto Prostaglandin F1alpha = PGI3 + H2O
Mass and charge balanced.
Compounds:
- delta(17)-6-keto Prostaglandin F1alpha (MNXM48660; chebi:157745), C20H32O6, charge 0, SMILES CC/C=C\C[C@H](O)/C=C/[C@@H]1[C@@H](CC(=O)CCCCC(=O)O)[C@@H](O)C[C@H]1O
- PGI3 (MNXM74718; chebi:165339), C20H30O5, charge 0, SMILES CC/C=C\C[C@H](O)/C=C/[C@@H]1[C@H]2C/C(=C/CCCC(=O)O)O[C@H]2C[C@H]1O
- H2O (WATER; mnx:WATER), H2O, charge 0, SMILES [H]O[H]

The same reaction in each source database:
- MetaCyc RXN-23491: prostaglandin I3 + H2O => Delta17-6-oxo-prostaglandin F1alpha
